A drug group

[Class]
- Antineoplastic
- DG02018  Antimetabolite
- DG01958  Nucleic acid derivative, antineoplastic
- DG01439  Arabinofuranosyl type antineoplastic

Name of this drug group: Fostroxacitabine
KEGG drug group DG03244

[Members]
- D12451  Fostroxacitabine bralpamide (USAN/INN)
- D12452  Fostroxacitabine bralpamide hydrochloride (USAN)
